Chorismate biosynthesis in Syntrophus aciditrophicus (strain SB)

Class: Metabolic intermediate biosynthesis

Sub-pathway: chorismate from D-erythrose 4-phosphate and phosphoenolpyruvate
Step 5 of 7: Shikimate kinase, gene aroK (SYNAS_18130), UniProt Q2LUD6, EC 2.7.1.71
  shikimate + ATP = 3-phosphoshikimate + ADP + H(+) [RHEA:13121]
  Cofactors: Mg(2+)
  Location: Cytoplasm
  Evidence for the pathway: by sequence model
Step 7 of 7: Chorismate synthase, gene aroC (SYNAS_18120), UniProt Q2LUC8, EC 4.2.3.5
  5-O-(1-carboxyvinyl)-3-phosphoshikimate = chorismate + phosphate [RHEA:21020]
  Cofactors: FMNH2
  Evidence for the pathway: by sequence model
